ZMYM5 (zinc finger, MYM-type 5)
Signalling relations curated in SPIKE. Organism: Homo sapiens.

Interacts with: SKIL (Y2H) [PMID 15231748]; SNIP1 (Y2H) [PMID 15231748]